Terpenoid backbone biosynthesis (pathway)

ModelSEED model template for fungi. Each reaction is followed by the functional roles that bring it into a model.

2 NAD + CoA + Mevalonic acid <=> 2 NADH + 2 H+ + HMG-CoA (rxn01500; conditional)
  requires: hydroxymethylglutaryl-CoA reductase (EC 1.1.1.88)
2 NADPH + 2 H+ + HMG-CoA => 2 NADP + CoA + Mevalonic acid (rxn01501; conditional)
  requires: 3-hydroxy-3-methylglutaryl-coenzyme A reductase (EC 1.1.1.34) OR hydroxymethylglutaryl-CoA reductase (NADPH) (EC 1.1.1.34)
ATP + Mevalonic acid <=> ADP + H+ + 5-phosphomevalonate (rxn01607; conditional)
  requires: Mevalonate kinase (EC 2.7.1.36)
ATP + H+ + 5-phosphomevalonate <=> ADP + 5-diphosphomevalonate (rxn02322; conditional)
  requires: Phosphomevalonate kinase (EC 2.7.4.2)
ATP + 5-diphosphomevalonate => ADP + Phosphate + CO2 + H+ + Isopentenyldiphosphate (rxn00829; conditional)
  requires: Diphosphomevalonate decarboxylase (EC 4.1.1.33)
Isopentenyldiphosphate <=> DMAPP (rxn00830; conditional)
  requires: Isopentenyl-diphosphate delta-isomerase (EC 5.3.3.2) OR Isopentenyl-diphosphate delta-isomerase, FMN-dependent (EC 5.3.3.2)
Isopentenyldiphosphate + DMAPP => PPi + Geranyldiphosphate (rxn01213; conditional)
  requires: (2E,6E)-farnesyl diphosphate synthase (EC 2.5.1.10) AND Geranylgeranyl diphosphate synthase (EC 2.5.1.29) AND Octaprenyl diphosphate synthase (EC 2.5.1.90) AND Dimethylallyltransferase (EC 2.5.1.1)
Isopentenyldiphosphate + Geranyldiphosphate => PPi + Farnesyldiphosphate (rxn01466; conditional)
  requires: Solanesyl diphosphate synthase (EC 2.5.1.11) OR ((2E,6E)-farnesyl diphosphate synthase (EC 2.5.1.10) AND Geranylgeranyl diphosphate synthase (EC 2.5.1.29) AND Octaprenyl diphosphate synthase (EC 2.5.1.90) AND Dimethylallyltransferase (EC 2.5.1.1)) OR (2E,6E)-farnesyl diphosphate synthase (EC 2.5.1.10)
Isopentenyldiphosphate + Farnesyldiphosphate => PPi + Geranylgeranyl diphosphate (rxn01486; conditional)
  requires: Octaprenyl diphosphate synthase (EC 2.5.1.90) OR Solanesyl diphosphate synthase (EC 2.5.1.11) OR Geranylgeranyl diphosphate synthase (EC 2.5.1.29) OR Heptaprenyl diphosphate synthase component II (EC 2.5.1.30) OR Heptaprenyl diphosphate synthase component I (EC 2.5.1.30)
3 NADPH + 3 H+ + Geranylgeranyl diphosphate <=> 3 NADP + Phytyl diphosphate (rxn01487; conditional)
CTP + H+ + 2-C-methyl-D-erythritol4-phosphate <=> PPi + 4--cytidine5-diphospho-2-C-methyl-D-erythritol (rxn03907; conditional)
  requires: 2-C-methyl-D-erythritol 4-phosphate cytidylyltransferase (EC 2.7.7.60)
ATP + 4--cytidine5-diphospho-2-C-methyl-D-erythritol <=> ADP + H+ + 2-phospho-4--cytidine5-diphospho-2-C-methyl-D-erythritol (rxn03908; conditional)
  requires: 4-diphosphocytidyl-2-C-methyl-D-erythritol kinase (EC 2.7.1.148)
Pyruvate + H+ + Glyceraldehyde3-phosphate => CO2 + 1-deoxy-D-xylulose5-phosphate (rxn03909; conditional)
  requires: 1-deoxy-D-xylulose 5-phosphate synthase (EC 2.2.1.7) OR 1-deoxy-D-xylulose-5-phosphate synthase (EC 2.2.1.7)
NADP + 2-C-methyl-D-erythritol4-phosphate <=> NADPH + H+ + 1-deoxy-D-xylulose5-phosphate (rxn03958; conditional)
  requires: 1-deoxy-D-xylulose 5-phosphate reductoisomerase (EC 1.1.1.267) OR 1-deoxy-D-xylulose-5-phosphate reductoisomerase (EC 1.1.1.267)
2-phospho-4--cytidine5-diphospho-2-C-methyl-D-erythritol <=> CMP + 2-C-methyl-D-erythritol2-4-cyclodiphosphate (rxn03910; conditional)
  requires: 2-C-methyl-D-erythritol 2,4-cyclodiphosphate synthase (EC 4.6.1.12)
NADPH + H+ + 1-Hydroxy-2-methyl-2-butenyl 4-diphosphate => H2O + NADP + Isopentenyldiphosphate (rxn04113; conditional)
  requires: 4-hydroxy-3-methylbut-2-enyl diphosphate reductase (EC 1.17.1.2)
7 Isopentenyldiphosphate + trans,trans,cis-Geranylgeranyl diphosphate => 7 PPi + Bactoprenyl diphosphate (rxn04308; conditional)
NADPH + H+ + 1-Hydroxy-2-methyl-2-butenyl 4-diphosphate => H2O + NADP + DMAPP (rxn04996; conditional)
  requires: 4-hydroxy-3-methylbut-2-enyl diphosphate reductase (EC 1.17.1.2)
DMAPP <=> PPi + Isoprene (rxn11733; conditional)
S-Adenosyl-L-methionine + Protein C-terminal S-farnesyl-L-cysteine <=> S-Adenosyl-homocysteine + Protein C-terminal S-farnesyl-L-cysteine methyl ester (rxn06710; conditional)
NADH + H+ + 1-Hydroxy-2-methyl-2-butenyl 4-diphosphate => H2O + NAD + DMAPP (rxn08352; conditional)
  requires: 4-hydroxy-3-methylbut-2-enyl diphosphate reductase (EC 1.17.1.2)
NADH + H+ + 1-Hydroxy-2-methyl-2-butenyl 4-diphosphate => H2O + NAD + Isopentenyldiphosphate (rxn08756; conditional)
  requires: 4-hydroxy-3-methylbut-2-enyl diphosphate reductase (EC 1.17.1.2)
8 Isopentenyldiphosphate + Farnesyldiphosphate <=> 8 PPi + Bactoprenyl diphosphate (rxn09345; conditional)
  requires: Undecaprenyl diphosphate synthase (EC 2.5.1.31)
7 Isopentenyldiphosphate + Farnesyldiphosphate <=> 7 PPi + all trans Decaprenyl diphosphate (rxn10785; conditional)
3 Isopentenyldiphosphate + Farnesyldiphosphate <=> 3 PPi + all-trans-Hexaprenyl diphosphate (rxn13477; conditional)
H2O + Farnesyldiphosphate <=> PPi + 2-trans,6-trans-Farnesol (rxn14080; conditional)